Drug: Ryutanshakanto
KEGG drug D07053

Properties:
Component: Japanese angelica root, Rehmannia root, Akebia stem, Scutellaria root, Alisma rhizome, Plantago seed, Japanese gentian, Gardenia fruit, Glycyrrhiza

Efficacy:
Analgesic, Anti-inflammatory, Antipruritic, Diuretic

Classification:
Therapeutic category of drugs in Japan > 5  Crude drugs and Chinese medicine formulations > 52  Traditional Chinese medicines > 520  Traditional Chinese medicines > 5200  Traditional Chinese medicines
Classification of Japanese OTC drugs > Kampo preparations > 78 Kampo formulas (210 formulas)
Risk category of Japanese OTC drugs > Second-class OTC drugs > TCM formulas > Ryutanshakanto
Traditional Chinese Medicine in Japan > Formulas > Formulas for clearing heat > Formulas for clearing heat

Comment:
Therapeutic category: 5200
Product: D07053<JP>

Cross-references:
PubChem: 51091395
